1,6-anhydro-N-acetylmuramate degradation in Bacillus thuringiensis subsp. konkukian (strain 97-27)

Class: Amino-sugar metabolism

Member: Anhydro-N-acetylmuramic acid kinase, gene anmK (BT9727_2256), UniProt Q6HIP4, EC 2.7.1.170
  1,6-anhydro-N-acetyl-beta-muramate + ATP + H2O = N-acetyl-D-muramate 6-phosphate + ADP + H(+) [RHEA:24952]
  Function: Catalyzes the specific phosphorylation of 1,6-anhydro-N-acetylmuramic acid (anhMurNAc) with the simultaneous cleavage of the 1,6-anhydro ring, generating MurNAc-6-P. Is required for the utilization of anhMurNAc either imported from the medium or derived from its own cell wall murein, and thus plays a role in cell wall recycling.
  Evidence for the pathway: by sequence model
